Curated model of A. baumannii AB0057 (BioModels MODEL2406250011): Pentose phosphate pathway
Organism: Acinetobacter baumannii AB0057
17 reactions and 16 genes.

1. Deoxyribokinase (DRBK), EC 2.7.1.15
   ATP + 2-deoxy-D-ribose => 2-deoxy-D-ribose 5-phosphate(2-) + ADP + H+  (cytoplasm)
   Genes: g.1744.peg.1670
   KEGG R02750; MetaNetX MNXR97781

2. 2-Deoxy-D-Ribose 1-Phosphate 1, 5-Phosphomutase Ec:5.4.2.7 (r0570)
   2-Deoxy-D-ribose 1-phosphate <=> 2-deoxy-D-ribose 5-phosphate(2-)  (cytoplasm)
   Genes: g.1744.peg.1136

3. Sedoheptulose 1,7-bisphosphate D-glyceraldehyde-3-phosphate-lyase (FBA3), EC 4.1.2.13, 4.1.2.-
   Sedoheptulose 1,7-bisphosphate <=> Dihydroxyacetone phosphate + D-Erythrose 4-phosphate  (cytoplasm)
   Genes: g.1744.peg.306
   Rhea 30167, 30168; KEGG R01829; MetaNetX MNXR99461

4. Transaldolase (TALA), EC 2.2.1.2
   Glyceraldehyde 3-phosphate + Sedoheptulose 7-phosphate <=> D-Erythrose 4-phosphate + D-Fructose 6-phosphate  (cytoplasm)
   Genes: 480119.5.peg.2308
   Rhea 17053, 17054; KEGG R01827; MetaNetX MNXR104715

5. Transketolase (TKT2), EC 2.2.1.1
   D-Erythrose 4-phosphate + D-xylulose 5-phosphate(2-) <=> D-Fructose 6-phosphate + Glyceraldehyde 3-phosphate  (cytoplasm)
   Genes: 480119.5.peg.1024 or 480119.5.peg.1025 or 480119.5.peg.1714
   Rhea 27626, 27627; KEGG R01830; MetaNetX MNXR104869

6. 2-dehydro-3-deoxy-phosphogluconate aldolase (EDA_R), EC 4.1.2.14, 4.1.2.55
   2-Dehydro-3-deoxy-D-gluconate 6-phosphate <=> Glyceraldehyde 3-phosphate + pyruvate  (cytoplasm)
   Genes: 480119.5.peg.576
   Rhea 17089, 17090; KEGG R05605; MetaNetX MNXR97897

7. Transketolase (TKT1), EC 2.2.1.1
   alpha-D-Ribose 5-phosphate + D-xylulose 5-phosphate(2-) <=> Glyceraldehyde 3-phosphate + Sedoheptulose 7-phosphate  (cytoplasm)
   Genes: 480119.5.peg.1024 or 480119.5.peg.1025 or 480119.5.peg.1714
   MetaNetX MNXR104868

8. Gluconokinase (GNK), EC 2.7.1.12
   ATP + D-gluconate => 6-Phospho-D-gluconate + ADP + H+  (cytoplasm)
   Genes: g.1744.peg.3199 or g.1744.peg.3199
   Rhea 19433, 19434; KEGG R01737; MetaNetX MNXR100390

9. 6-phosphogluconate dehydratase (EDD), EC 4.2.1.12
   6-Phospho-D-gluconate => 2-Dehydro-3-deoxy-D-gluconate 6-phosphate + H2O  (cytoplasm)
   Genes: 480119.5.peg.575
   Rhea 17277, 17278; KEGG R02036; MetaNetX MNXR97898

10. beta-D-Glucose:quinone 1-oxoreductase (menaquinone) (GNOXmq)
   beta D-glucose + Menaquinone 8 <=> Gluconolactone + Menaquinol 8  (cytoplasm)
   Genes: 480119.5.peg.3218

11. beta-D-Glucose:quinone 1-oxoreductase (ubiquinone) (GNOXuq)
   beta D-glucose + Ubiquinone-8 <=> Gluconolactone + Ubiquinol-8  (cytoplasm)
   Genes: 480119.5.peg.3218

12. Phosphopentomutase (PPM), EC 5.4.2.-, 5.4.2.2, 5.4.2.7
   alpha-D-Ribose 1-phosphate <=> alpha-D-Ribose 5-phosphate  (cytoplasm)
   Genes: g.1744.peg.1136
   MetaNetX MNXR103115

13. Phosphoribosylpyrophosphate synthetase (PRPPS), EC 2.7.6.1
   ATP + alpha-D-Ribose 5-phosphate <=> AMP + H+ + 5-Phospho-alpha-D-ribose 1-diphosphate  (cytoplasm)
   Genes: g.1744.peg.1859 or g.1744.peg.3020
   MetaNetX MNXR103215

14. Ribose-5-phosphate isomerase (RPI), EC 5.3.1.6
   alpha-D-Ribose 5-phosphate <=> D-ribulose 5-phosphate(2-)  (cytoplasm)
   Genes: 480119.5.peg.2174
   MetaNetX MNXR104084

15. Ribulose 5-phosphate 3-epimerase (RPE), EC 5.1.3.1
   D-ribulose 5-phosphate(2-) <=> D-xylulose 5-phosphate(2-)  (cytoplasm)
   Genes: g.1744.peg.3486
   Rhea 13677, 13678; KEGG R01529; MetaNetX MNXR104083

16. Ribokinase (RBK), EC 2.7.1.15
   ATP + D-ribose => ADP + H+ + alpha-D-Ribose 5-phosphate  (cytoplasm)
   Genes: g.1744.peg.1670
   MetaNetX MNXR103431

17. D-ribulokinase (D-ribulose) (RBK_D), EC 2.7.1.47, 2.7.1.16
   ATP + D-ribulose => ADP + H+ + D-ribulose 5-phosphate(2-)  (cytoplasm)
   Genes: g.1744.peg.1626
   Rhea 17601, 17602; KEGG R01526; MetaNetX MNXR103432

Genes: g.1744.peg.1670, 480119.5.peg.576, 480119.5.peg.575, g.1744.peg.306, g.1744.peg.3199, 480119.5.peg.3218, g.1744.peg.1136, g.1744.peg.1859, g.1744.peg.3020, g.1744.peg.1626, g.1744.peg.3486, 480119.5.peg.2174, 480119.5.peg.2308, 480119.5.peg.1024, 480119.5.peg.1025, 480119.5.peg.1714